EC 6.1.1.22: asparagine--tRNA ligase

Reaction catalysed:
- tRNA(Asn) + L-asparagine + ATP = L-asparaginyl-tRNA(Asn) + AMP + diphosphate + H(+)
Other names: asparagine translase; asparaginyl-tRNA synthetase
Class: Ligases (EC 6.-.-.-) > Forming carbon-oxygen bonds (EC 6.1.-.-) > Ligases forming aminoacyl-tRNA and related compounds (EC 6.1.1.-)
Rhea reactions: tRNA(Asn) + L-asparagine + ATP = L-asparaginyl-tRNA(Asn) + AMP + diphosphate + H(+) (RHEA:11180)

Swiss-Prot proteins (287 in 278 organisms):
- Acetivibrio thermocellus (strain ATCC 27405 / DSM 1237 / JCM 9322 / NBRC 103400 / NCIMB 10682 / NRRL B-4536 / VPI 7372) (Clostridium thermocellum): asnS (A3DBI2)
- Acholeplasma laidlawii (strain PG-8A): asnS (A9NE58)
- Actinobacillus pleuropneumoniae serotype 3 (strain JL03): asnS (B0BNV4)
- Actinobacillus pleuropneumoniae serotype 5b (strain L20): asnS (A3N039)
- Actinobacillus pleuropneumoniae serotype 7 (strain AP76): asnS (B3H198)
- Actinobacillus succinogenes (strain ATCC 55618 / DSM 22257 / CCUG 43843 / 130Z): asnS (A6VNV7)
- Aeromonas hydrophila subsp. hydrophila (strain ATCC 7966 / DSM 30187 / BCRC 13018 / CCUG 14551 / JCM 1027 / KCTC 2358 / NCIMB 9240 / NCTC 8049): asnS (A0KIC3)
- Aliivibrio fischeri (strain ATCC 700601 / ES114) (Vibrio fischeri): asnS (Q5E5P2)
- Alkaliphilus metalliredigens (strain QYMF): asnS (A6TVS9)
- Alkaliphilus oremlandii (strain OhILAs) (Clostridium oremlandii (strain OhILAs)): asnS (A8MJ91)
- Arabidopsis thaliana (Mouse-ear cress): SYNC1 (Q9SW96), SYNC2 (Q9SW95), SYNC3 (Q9SSK1), SYNO (O48593)
- Aster yellows witches'-broom phytoplasma (strain AYWB): asnS (Q2NIF5)
- Azobacteroides pseudotrichonymphae genomovar. CFP2: asnS (B6YRL1)
- Bacillus anthracis: asnS (Q81L32)
- Bacillus cereus (strain ATCC 10987 / NRS 248): asnS (Q72ZI3)
- Bacillus cereus (strain ATCC 14579 / DSM 31 / CCUG 7414 / JCM 2152 / NBRC 15305 / NCIMB 9373 / NCTC 2599 / NRRL B-3711): asnS (Q817I8)
- Bacillus cereus (strain ZK / E33L): asnS (Q633N6)
- Bacillus cytotoxicus (strain DSM 22905 / CIP 110041 / 391-98 / NVH 391-98): asnS (A7GTK8)
- Bacillus licheniformis (strain ATCC 14580 / DSM 13 / JCM 2505 / CCUG 7422 / NBRC 12200 / NCIMB 9375 / NCTC 10341 / NRRL NRS-1264 / Gibson 46): asnS (Q65I63)
- Bacillus subtilis (strain 168): asnS (P39772)
- Bacillus thuringiensis subsp. konkukian (strain 97-27): asnS (Q6HCW9)
- Bacillus velezensis (strain DSM 23117 / BGSC 10A6 / LMG 26770 / FZB42) (Bacillus amyloliquefaciens subsp. plantarum): asnS (A7Z5Y7)
- Bacteroides fragilis (strain ATCC 25285 / DSM 2151 / CCUG 4856 / JCM 11019 / LMG 10263 / NCTC 9343 / Onslow / VPI 2553 / EN-2): asnS (Q5L8W2)
- Bacteroides fragilis (strain YCH46): asnS (Q64P24)
- Bacteroides thetaiotaomicron (strain ATCC 29148 / DSM 2079 / JCM 5827 / CCUG 10774 / NCTC 10582 / VPI-5482 / E50): asnS (Q8A0Z8)
- Baumannia cicadellinicola subsp. Homalodisca coagulata: asnS (Q1LT63)
- Blochmanniella floridana: asnS (Q7VR09)
- Blochmanniella pennsylvanica (strain BPEN): asnS (Q492P3)
- Borrelia garinii subsp. bavariensis (strain ATCC BAA-2496 / DSM 23469 / PBi) (Borreliella bavariensis): asnS (Q662R1)
- Borreliella afzelii (strain PKo) (Borrelia afzelii): asnS (Q0SP63)
- Borreliella burgdorferi (strain ATCC 35210 / DSM 4680 / CIP 102532 / B31) (Borrelia burgdorferi): asnS (O51128)
- Bos taurus (Bovine): NARS (Q2KJG3)
- Brugia malayi (Filarial nematode worm): P10723
- Buchnera aphidicola subsp. Acyrthosiphon pisum (strain APS) (Acyrthosiphon pisum symbiotic bacterium): asnS (P57441)
- Buchnera aphidicola subsp. Baizongia pistaciae (strain Bp): asnS (P59517)
- Buchnera aphidicola subsp. Schizaphis graminum (strain Sg): asnS (Q8K9I7)
- Caenorhabditis elegans: nars-1 (Q19722)
- Chloroflexus aggregans (strain MD-66 / DSM 9485): asnS (B8GBG7)
- Chloroflexus aurantiacus (strain ATCC 29364 / DSM 637 / Y-400-fl): asnS (B9LCU8)
- Chloroflexus aurantiacus (strain ATCC 29366 / DSM 635 / J-10-fl): asnS (A9WA97)
- Clostridium acetobutylicum (strain ATCC 824 / DSM 792 / JCM 1419 / IAM 19013 / LMG 5710 / NBRC 13948 / NRRL B-527 / VKM B-1787 / 2291 / W): asnS (Q97E56)
- Clostridium beijerinckii (strain ATCC 51743 / NCIMB 8052) (Clostridium acetobutylicum): asnS (A6LPI6)
- Clostridium botulinum (strain ATCC 19397 / Type A): asnS (A7FRK8)
- Clostridium botulinum (strain Alaska E43 / Type E3): asnS (B2UXS0)
- Clostridium botulinum (strain Eklund 17B / Type B): asnS (B2TI01)
- Clostridium botulinum (strain Hall / ATCC 3502 / NCTC 13319 / Type A): asnS (A5HZE1)
- Clostridium botulinum (strain Langeland / NCTC 10281 / Type F): asnS (A7GB01)
- Clostridium kluyveri (strain ATCC 8527 / DSM 555 / NBRC 12016 / NCIMB 10680 / K1): asnS (A5N4F7)
- Clostridium novyi (strain NT): asnS (A0PY64)
- Clostridium perfringens (strain 13 / Type A): asnS (P58693)
- Clostridium perfringens (strain ATCC 13124 / DSM 756 / JCM 1290 / NCIMB 6125 / NCTC 8237 / Type A): asnS (Q0TMF3)
- Clostridium perfringens (strain SM101 / Type A): asnS (Q0SQ51)
- Clostridium tetani (strain Massachusetts / E88): asnS (Q899M9)
- Colwellia psychrerythraea (strain 34H / ATCC BAA-681) (Vibrio psychroerythus): asnS (Q481G3)
- Cytophaga hutchinsonii (strain ATCC 33406 / DSM 1761 / CIP 103989 / NBRC 15051 / NCIMB 9469 / D465): asnS (Q11Q97)
- Debaryomyces hansenii (strain ATCC 36239 / CBS 767 / BCRC 21394 / JCM 1990 / NBRC 0083 / IGC 2968) (Yeast) (Torulaspora hansenii): DED81 (Q6BU46)
- Deinococcus deserti (strain DSM 17065 / CIP 109153 / LMG 22923 / VCD115): asnS (C1CV26)
- Deinococcus geothermalis (strain DSM 11300 / CIP 105573 / AG-3a): asnS (Q1IZA1)
- Desulfitobacterium hafniense (strain Y51): asnS (Q24MK1)
- Desulforamulus reducens (strain ATCC BAA-1160 / DSM 100696 / MI-1) (Desulfotomaculum reducens): asnS (A4J412)
- Desulfotalea psychrophila (strain LSv54 / DSM 12343): asnS (Q6ANL4)
- Dictyostelium discoideum (Social amoeba): asnS1 (Q554D9), asnS2 (Q55FI3)
- Encephalitozoon cuniculi (strain GB-M1) (Microsporidian parasite): ECU09_1680 (Q8SQK8)
- Enterobacter sp. (strain 638): asnS (A4W8U9)
- Enterococcus faecalis (strain ATCC 700802 / V583): asnS (Q831X4)
- Enterocytozoon bieneusi (strain H348) (Microsporidian parasite): EBI_22533 (A9CTP8)
- Escherichia coli (strain ATCC 8739 / DSM 1576 / NBRC 3972 / NCIMB 8545 / WDCM 00012 / Crooks): asnS (B1IW01)
- Escherichia coli (strain K12): asnS (P0A8M0)
- Escherichia coli (strain UTI89 / UPEC): asnS (Q1RDS7)
- Escherichia coli O139:H28 (strain E24377A / ETEC): asnS (A7ZK21)
- Escherichia coli O157:H7: asnS (P58694)
- Escherichia coli O6:H1 (strain CFT073 / ATCC 700928 / UPEC): asnS (P0A8M1)
- Escherichia coli O6:K15:H31 (strain 536 / UPEC): asnS (Q0TJC3)
- Escherichia coli O9:H4 (strain HS): asnS (A7ZYN3)
- Fusobacterium nucleatum subsp. nucleatum (strain ATCC 25586 / DSM 15643 / BCRC 10681 / CIP 101130 / JCM 8532 / KCTC 2640 / LMG 13131 / VPI 4355): asnS (Q8RH70)
- Geobacillus thermodenitrificans (strain NG80-2): asnS (A4IQ54)
- Geobacter metallireducens (strain ATCC 53774 / DSM 7210 / GS-15): asnS (Q39SY7)
- Geobacter sulfurreducens (strain ATCC 51573 / DSM 12127 / PCA): asnS (Q74E08)
- Geotalea uraniireducens (strain Rf4) (Geobacter uraniireducens): asnS (A5G5R2)
- Glaesserella parasuis serovar 5 (strain SH0165) (Haemophilus parasuis): asnS (B8F3Y5)
- Haemophilus ducreyi (strain 35000HP / ATCC 700724): asnS (Q7VLL7)
- Haemophilus influenzae (strain ATCC 51907 / DSM 11121 / KW20 / Rd): asnS (P43829)
- Haemophilus influenzae (strain PittEE): asnS (A5UCB9)
- Haemophilus influenzae (strain PittGG): asnS (A5UF16)
- Hahella chejuensis (strain KCTC 2396): asnS (Q2SJV9)
- Halalkalibacterium halodurans (strain ATCC BAA-125 / DSM 18197 / FERM 7344 / JCM 9153 / C-125) (Bacillus halodurans): asnS (Q9KC78)
- Herpetosiphon aurantiacus (strain ATCC 23779 / DSM 785 / 114-95): asnS (A9AYM5)
- Histophilus somni (strain 129Pt) (Haemophilus somnus): asnS (Q0I2M9)
- Histophilus somni (strain 2336) (Haemophilus somnus): asnS (B0UTU8)
- Homo sapiens (Human): NARS1 (O43776), NARS2 (Q96I59)
- Idiomarina loihiensis (strain ATCC BAA-735 / DSM 15497 / L2-TR): asnS (Q5QZ13)
- Klebsiella pneumoniae subsp. pneumoniae (strain ATCC 700721 / MGH 78578): asnS (A6T726)
- Koribacter versatilis (strain Ellin345): asnS (Q1IHQ3)
- Lacticaseibacillus paracasei (strain ATCC 334 / BCRC 17002 / CCUG 31169 / CIP 107868 / KCTC 3260 / NRRL B-441) (Lactobacillus paracasei): asnS (Q038W1)
- Lactiplantibacillus plantarum (strain ATCC BAA-793 / NCIMB 8826 / WCFS1) (Lactobacillus plantarum): asnS1 (Q88Y40), asnS2 (Q88WA8)
- Lactobacillus delbrueckii subsp. bulgaricus (strain ATCC 11842 / DSM 20081 / BCRC 10696 / JCM 1002 / NBRC 13953 / NCIMB 11778 / NCTC 12712 / WDCM 00102 / Lb 14): asnS1 (P54262)
- Lactobacillus gasseri (strain ATCC 33323 / DSM 20243 / BCRC 14619 / CIP 102991 / JCM 1131 / KCTC 3163 / NCIMB 11718 / NCTC 13722 / AM63): asnS (Q043G9)
- Lactobacillus helveticus (strain DPC 4571): asnS (A8YVJ7)
- Lactobacillus johnsonii (strain CNCM I-12250 / La1 / NCC 533): asnS (Q74JA9)
- Lactococcus lactis subsp. cremoris (strain MG1363): asnS (A2RMQ1)
- Lactococcus lactis subsp. cremoris (strain SK11): asnS (Q02X21)
- Lactococcus lactis subsp. lactis (strain IL1403) (Streptococcus lactis): asnS (Q9CEK9)
- Latilactobacillus sakei subsp. sakei (strain 23K) (Lactobacillus sakei subsp. sakei): asnS (Q38X65)
- Lawsonia intracellularis (strain PHE/MN1-00): asnS (Q1MQG9)
- Legionella pneumophila (strain Corby): asnS (A5IE87)
- Legionella pneumophila (strain Lens): asnS (Q5WUG0)
- Legionella pneumophila (strain Paris): asnS (Q5X300)
- Leptospira borgpetersenii serovar Hardjo-bovis (strain JB197): asnS (Q04SB3)
- Leptospira borgpetersenii serovar Hardjo-bovis (strain L550): asnS (Q050D9)
- Leptospira interrogans serogroup Icterohaemorrhagiae serovar Lai (strain 56601): asnS (Q8F522)
- Leptospira interrogans serogroup Icterohaemorrhagiae serovar copenhageni (strain Fiocruz L1-130): asnS (Q72QT4)
- Ligilactobacillus salivarius (strain UCC118) (Lactobacillus salivarius): asnS (Q1WU36)
- Limosilactobacillus reuteri (strain DSM 20016) (Lactobacillus reuteri): asnS (A5VMP9)
- Limosilactobacillus reuteri subsp. reuteri (strain JCM 1112) (Lactobacillus reuteri): asnS (B2GA02)
- Listeria innocua serovar 6a (strain ATCC BAA-680 / CLIP 11262): asnS (Q92AB2)
- Listeria monocytogenes serotype 4b (strain F2365): asnS (Q71YB9)
- Listeria monocytogenes serovar 1/2a (strain ATCC BAA-679 / EGD-e): asnS (P58695)
- Listeria welshimeri serovar 6b (strain ATCC 35897 / DSM 20650 / CCUG 15529 / CIP 8149 / NCTC 11857 / SLCC 5334 / V8): asnS (A0AK01)
- Macaca fascicularis (Crab-eating macaque) (Cynomolgus monkey): NARS1 (Q4R4Z1)
- Malacoplasma penetrans (strain HF-2) (Mycoplasma penetrans): asnS (Q8EW03)
- Mannheimia succiniciproducens (strain KCTC 0769BP / MBEL55E): asnS (Q65TR1)
- Mesomycoplasma hyopneumoniae (strain 232) (Mycoplasma hyopneumoniae): asnS (Q600N9)
- Mesomycoplasma hyopneumoniae (strain 7448) (Mycoplasma hyopneumoniae): asnS (Q4A7W9)
- Mesomycoplasma hyopneumoniae (strain J / ATCC 25934 / NCTC 10110) (Mycoplasma hyopneumoniae): asnS (Q4A9S1)
- Mesoplasma florum (strain ATCC 33453 / NBRC 100688 / NCTC 11704 / L1) (Acholeplasma florum): asnS (Q6F0Y5)
- Metamycoplasma arthritidis (strain 158L3-1) (Mycoplasma arthritidis): asnS (B3PNG8)
- Microcystis aeruginosa (strain NIES-843 / IAM M-2473): asnS (B0JN99)
- Mus musculus (Mouse): Nars1 (Q8BP47), Nars2 (Q8BGV0)
- Mycoplasma capricolum subsp. capricolum (strain California kid / ATCC 27343 / NCTC 10154): asnS (Q2SR42)
- Mycoplasma mobile (strain ATCC 43663 / 163K / NCTC 11711) (Mesomycoplasma mobile): asnS (Q6KHD7)
- Mycoplasma mycoides subsp. mycoides SC (strain CCUG 32753 / NCTC 10114 / PG1): asnS (Q6MUF2)
- Mycoplasmoides gallisepticum (strain R(low / passage 15 / clone 2)) (Mycoplasma gallisepticum): asnS (Q7NBM9)
- Mycoplasmoides genitalium (strain ATCC 33530 / DSM 19775 / NCTC 10195 / G37) (Mycoplasma genitalium): asnS (P47359)
- Mycoplasmoides pneumoniae (strain ATCC 29342 / M129 / Subtype 1) (Mycoplasma pneumoniae): asnS (P75521)
- Mycoplasmopsis pulmonis (strain UAB CTIP) (Mycoplasma pulmonis): asnS (Q98PF2)
- Myxococcus xanthus (strain DK1622): asnS (Q1DA04)
- Nitratidesulfovibrio vulgaris (strain ATCC 29579 / DSM 644 / CCUG 34227 / NCIMB 8303 / VKM B-1760 / Hildenborough) (Desulfovibrio vulgaris): asnS (Q72G53)
- Nitratidesulfovibrio vulgaris (strain DP4) (Desulfovibrio vulgaris): asnS (A1V9B8)
- Nostoc sp. (strain PCC 7120 / SAG 25.82 / UTEX 2576): asnS (P58692)
- Oceanobacillus iheyensis (strain DSM 14371 / CIP 107618 / JCM 11309 / KCTC 3954 / HTE831): asnS (Q8EQE2)
- Oenococcus oeni (strain ATCC BAA-331 / PSU-1): asnS (Q04EX6)
- Oleidesulfovibrio alaskensis (strain ATCC BAA-1058 / DSM 17464 / G20) (Desulfovibrio alaskensis): asnS (Q317J6)
- Onion yellows phytoplasma (strain OY-M): asnS (Q6YPH3)
- Parabacteroides distasonis (strain ATCC 8503 / DSM 20701 / CIP 104284 / JCM 5825 / NCTC 11152): asnS (A6LIA1)
- Pasteurella multocida (strain Pm70): asnS (Q9CN06)
- Pectobacterium atrosepticum (strain SCRI 1043 / ATCC BAA-672) (Erwinia carotovora subsp. atroseptica): asnS (Q6D453)
- Pelobacter propionicus (strain DSM 2379 / NBRC 103807 / OttBd1): asnS (A1APP8)
- Pelotomaculum thermopropionicum (strain DSM 13744 / JCM 10971 / SI): asnS (A5D2C2)
- Phocaeicola vulgatus (strain ATCC 8482 / DSM 1447 / JCM 5826 / CCUG 4940 / NBRC 14291 / NCTC 11154) (Bacteroides vulgatus): asnS (A6L0U5)
- Photobacterium profundum (strain SS9): asnS (Q6LPQ6)
- Photorhabdus laumondii subsp. laumondii (strain DSM 15139 / CIP 105565 / TT01) (Photorhabdus luminescens subsp. laumondii): asnS (Q7N622)
- Phytoplasma australiense: asnS (B1V8X4)
- Phytoplasma mali (strain AT): asnS (B3R0I1)
- Picosynechococcus sp. (strain ATCC 27264 / PCC 7002 / PR-6) (Agmenellum quadruplicatum): asnS (B1XKH1)
- Porphyromonas gingivalis (strain ATCC 33277 / DSM 20709 / CIP 103683 / JCM 12257 / NCTC 11834 / 2561): asnS (B2RK42)
- Porphyromonas gingivalis (strain ATCC BAA-308 / W83): asnS (Q7MVE5)
- Protochlamydia amoebophila (strain UWE25): asnS (Q6MEC9)
- Pseudoalteromonas atlantica (strain T6c / ATCC BAA-1087): asnS (Q15UN9)
- Pseudoalteromonas translucida (strain TAC 125): asnS (Q3IGU4)
- Psychromonas ingrahamii (strain DSM 17664 / CCUG 51855 / 37): asnS (A1SW33)
- Pyrococcus abyssi (strain GE5 / Orsay): asnS (Q9V251)
- Pyrococcus furiosus (strain ATCC 43587 / DSM 3638 / JCM 8422 / Vc1): asnS (Q8U4D3)
- Pyrococcus horikoshii (strain ATCC 700860 / DSM 12428 / JCM 9974 / NBRC 100139 / OT-3): asnS (O57980)
- Rhodopirellula baltica (strain DSM 10527 / NCIMB 13988 / SH1): asnS (Q7UHE1)
- Roseiflexus castenholzii (strain DSM 13941 / HLO8): asnS (A7NHQ4)
- Roseiflexus sp. (strain RS-1): asnS (A5UPW5)
- Saccharomyces cerevisiae (strain ATCC 204508 / S288c) (Baker's yeast): DED81 (P38707), SLM5 (P25345)
- Saccharomyces paradoxus (Yeast) (Saccharomyces douglasii): DED81 (P41908)
- Salmonella choleraesuis (strain SC-B67): asnS (Q57QZ8)
- Salmonella paratyphi A (strain ATCC 9150 / SARB42): asnS (Q5PGF0)
- Salmonella typhi: asnS (Q56112)
- Salmonella typhimurium (strain LT2 / SGSC1412 / ATCC 700720): asnS (P58696)
- Schizosaccharomyces pombe (strain 972 / ATCC 24843) (Fission yeast): nrs1 (O94567), slm5 (Q9P6I0)
- Serratia proteamaculans (strain 568): asnS (A8GCJ5)
- Shewanella amazonensis (strain ATCC BAA-1098 / SB2B): asnS (A1S684)
- Shewanella baltica (strain OS155 / ATCC BAA-1091): asnS (A3D3V7)
- Shewanella baltica (strain OS185): asnS (A6WMP4)
- Shewanella baltica (strain OS195): asnS (A9KZ30)
- Shewanella denitrificans (strain OS217 / ATCC BAA-1090 / DSM 15013): asnS (Q12MT5)
- Shewanella frigidimarina (strain NCIMB 400): asnS (Q081Q0)
- Shewanella halifaxensis (strain HAW-EB4): asnS (B0TUU1)
- Shewanella loihica (strain ATCC BAA-1088 / PV-4): asnS (A3QE68)
- Shewanella oneidensis (strain ATCC 700550 / JCM 31522 / CIP 106686 / LMG 19005 / NCIMB 14063 / MR-1): asnS (Q8EEZ1)
- Shewanella pealeana (strain ATCC 700345 / ANG-SQ1): asnS (A8H467)
- Shewanella putrefaciens (strain CN-32 / ATCC BAA-453): asnS (A4Y6E4)
- Shewanella sediminis (strain HAW-EB3): asnS (A8FVU8)
- Shewanella sp. (strain ANA-3): asnS (A0KXL6)
- Shewanella sp. (strain MR-4): asnS (Q0HIB6)
- Shewanella sp. (strain MR-7): asnS (Q0HUL3)
- Shewanella sp. (strain W3-18-1): asnS (A1RK52)
- Shigella boydii serotype 4 (strain Sb227): asnS (Q31YR7)
- Shigella dysenteriae serotype 1 (strain Sd197): asnS (Q32E51)
- Shigella flexneri: asnS (P0A8M2)
- Shigella flexneri serotype 5b (strain 8401): asnS (Q0T6B1)
- Shigella sonnei (strain Ss046): asnS (Q3Z3J0)
- Shouchella clausii (strain KSM-K16) (Alkalihalobacillus clausii): asnS (Q5WGB1)
- Sodalis glossinidius (strain morsitans): asnS (Q2NU85)
- Solibacter usitatus (strain Ellin6076): asnS (Q023P9)
- Sorangium cellulosum (strain So ce56) (Polyangium cellulosum (strain So ce56)): asnS (A9GBR2)
- Staphylococcus aureus (strain COL): asnS (Q5HFW9)
- Staphylococcus aureus (strain JH1): asnS (A6U1S3)
- Staphylococcus aureus (strain JH9): asnS (A5ISY4)
- Staphylococcus aureus (strain MRSA252): asnS (Q6GGV5)
- Staphylococcus aureus (strain MSSA476): asnS (Q6G9A8)
- Staphylococcus aureus (strain MW2): asnS (Q8NWP3)
- Staphylococcus aureus (strain Mu3 / ATCC 700698): asnS (A7X2E9)
- Staphylococcus aureus (strain Mu50 / ATCC 700699): asnS (P67571)
- Staphylococcus aureus (strain N315): asnS (P67572)
- Staphylococcus aureus (strain NCTC 8325 / PS 47): asnS (Q2FYH6)
- Staphylococcus aureus (strain Newman): asnS (A6QH05)
- Staphylococcus aureus (strain USA300 / TCH1516): asnS (A8Z434)
- Staphylococcus aureus (strain USA300): asnS (Q2FGY6)
- Staphylococcus aureus (strain bovine RF122 / ET3-1): asnS (Q2YY52)
- Staphylococcus epidermidis (strain ATCC 12228 / FDA PCI 1200): asnS (Q8CSI9)
- Staphylococcus epidermidis (strain ATCC 35984 / DSM 28319 / BCRC 17069 / CCUG 31568 / BM 3577 / RP62A): asnS (Q5HP89)
- Staphylococcus haemolyticus (strain JCSC1435): asnS (Q4L6F8)
- Staphylococcus saprophyticus subsp. saprophyticus (strain ATCC 15305 / DSM 20229 / NCIMB 8711 / NCTC 7292 / S-41): asnS (Q49XR0)
- Streptococcus agalactiae serotype III (strain NEM316): asnS (P67573)
- Streptococcus agalactiae serotype Ia (strain ATCC 27591 / A909 / CDC SS700): asnS (Q3K2E5)
- Streptococcus agalactiae serotype V (strain ATCC BAA-611 / 2603 V/R): asnS (P67574)
- Streptococcus mutans serotype c (strain ATCC 700610 / UA159): asnS (Q8DTM2)
- Streptococcus pneumoniae (strain ATCC BAA-255 / R6): asnS (Q8CWQ4)
- Streptococcus pneumoniae serotype 2 (strain D39 / NCTC 7466): asnS (Q04JK7)
- Streptococcus pneumoniae serotype 4 (strain ATCC BAA-334 / TIGR4): asnS (Q97PR0)
- Streptococcus pyogenes serotype M1: asnS (P67575)
- Streptococcus pyogenes serotype M12 (strain MGAS2096): asnS (Q1JCQ7)
- Streptococcus pyogenes serotype M12 (strain MGAS9429): asnS (Q1JMN3)
- Streptococcus pyogenes serotype M18 (strain MGAS8232): asnS (P67577)
- Streptococcus pyogenes serotype M2 (strain MGAS10270): asnS (Q1JHS6)
- Streptococcus pyogenes serotype M28 (strain MGAS6180): asnS (Q48UH6)
- Streptococcus pyogenes serotype M3 (strain ATCC BAA-595 / MGAS315): asnS (P0DG28)
- Streptococcus pyogenes serotype M3 (strain SSI-1): asnS (P0DG29)
- Streptococcus pyogenes serotype M4 (strain MGAS10750): asnS (Q1J7K5)
- Streptococcus pyogenes serotype M5 (strain Manfredo): asnS (A2RFM5)
- Streptococcus pyogenes serotype M6 (strain ATCC BAA-946 / MGAS10394): asnS (Q5XD20)
- Streptococcus sanguinis (strain SK36): asnS (A3CNM0)
- Streptococcus suis (strain 05ZYH33): asnS (A4VTZ1)
- Streptococcus suis (strain 98HAH33): asnS (A4W083)
- Streptococcus thermophilus (strain ATCC BAA-250 / LMG 18311): asnS (Q5M4S8)
- Streptococcus thermophilus (strain ATCC BAA-491 / LMD-9): asnS (Q03L20)
- Streptococcus thermophilus (strain CNRZ 1066): asnS (Q5M067)
- Symbiobacterium thermophilum (strain DSM 24528 / JCM 14929 / IAM 14863 / T): asnS (Q67P26)
- Synechocystis sp. (strain ATCC 27184 / PCC 6803 / Kazusa): asnS (P52276)
- Syntrophobacter fumaroxidans (strain DSM 10017 / MPOB): asnS (A0LL53)
- Thermococcus gammatolerans (strain DSM 15229 / JCM 11827 / EJ3): asnS (C5A4R8)
- Thermococcus kodakarensis (strain ATCC BAA-918 / JCM 12380 / KOD1) (Pyrococcus kodakaraensis (strain KOD1)): asnS (Q5JHC1)
- Thermoplasma acidophilum (strain ATCC 25905 / DSM 1728 / JCM 9062 / NBRC 15155 / AMRC-C165): asnS (Q9HKS7)
- Thermoplasma volcanium (strain ATCC 51530 / DSM 4299 / JCM 9571 / NBRC 15438 / GSS1): asnS (Q979Y4)
- Thermosynechococcus vestitus (strain NIES-2133 / IAM M-273 / BP-1): asnS (Q8DG51)
- Thermus thermophilus (strain ATCC 27634 / DSM 579 / HB8): asnS (P54263)
- Thermus thermophilus (strain ATCC BAA-163 / DSM 7039 / HB27): asnS (Q72KF7)
- Treponema denticola (strain ATCC 35405 / DSM 14222 / CIP 103919 / JCM 8153 / KCTC 15104): asnS (Q73P19)
- Treponema pallidum (strain DSM 117211 / Nichols): asnS (O83618)
- Treponema pallidum subsp. pallidum (strain SS14): asnS (B2S3J9)
- Ureaplasma parvum serovar 3 (strain ATCC 27815 / 27 / NCTC 11736): asnS (B1AJ04)
- Ureaplasma parvum serovar 3 (strain ATCC 700970): asnS (Q9PQC6)
- Ureaplasma urealyticum serovar 10 (strain ATCC 33699 / Western): asnS (B5ZBH7)
- Vairimorpha ceranae (strain BRL01) (Microsporidian parasite) (Nosema ceranae): NCER_100652 (C4V847)
- Vibrio cholerae serotype O1 (strain ATCC 39315 / El Tor Inaba N16961): asnS (Q9KSF9)
- Vibrio parahaemolyticus serotype O3:K6 (strain RIMD 2210633): asnS (Q87NH5)
- Vibrio vulnificus (strain CMCP6): asnS (Q8DAF0)
- Vibrio vulnificus (strain YJ016): asnS (Q7MJS0)
- Wigglesworthia glossinidia brevipalpis: asnS (Q8D2U1)
- Xanthomonas campestris pv. campestris (strain 8004): asnS (Q4UTA1)
- Xanthomonas campestris pv. campestris (strain ATCC 33913 / DSM 3586 / NCPPB 528 / LMG 568 / P 25): asnS (Q8PAC4)
- Xanthomonas citri pv. citri (strain 306): asnS (Q8PM16)
- Xanthomonas euvesicatoria pv. vesicatoria (strain 85-10) (Xanthomonas campestris pv. vesicatoria): asnS (Q3BV23)
- Xanthomonas oryzae pv. oryzae (strain KACC10331 / KXO85): asnS (Q5H049)
- Xanthomonas oryzae pv. oryzae (strain MAFF 311018): asnS (Q2P326)
- Xylella fastidiosa (strain 9a5c): asnS (Q9PAF5)
- Xylella fastidiosa (strain Temecula1 / ATCC 700964): asnS (Q87A82)
- Yersinia enterocolitica serotype O:8 / biotype 1B (strain NCTC 13174 / 8081): asnS (A1JMN8)
- Yersinia pestis: asnS (P58697)
- Yersinia pestis (strain Pestoides F): asnS (A4TMZ6)
- Yersinia pestis bv. Antiqua (strain Antiqua): asnS (Q1CA47)
- Yersinia pestis bv. Antiqua (strain Nepal516): asnS (Q1CGI7)
- Yersinia pseudotuberculosis serotype I (strain IP32953): asnS (Q66CG7)
- Yersinia pseudotuberculosis serotype O:1b (strain IP 31758): asnS (A7FJU5)
